Organism: Arabidopsis thaliana
EC: 2.8.2.-

Function
Sulfotransferase that utilizes 3'-phospho-5'-adenylyl sulfate (PAPS) as sulfonate donor to catalyze the sulfate conjugation of desulfo-glucosinolates (dsGSs), the final step in the biosynthesis of the glucosinolate core structure. Preferred substrate are the long-chain desulfo-glucosinolates, 7-methylthioheptyl and 8-methylthiooctyl, derived from methionine. Substrate preference is desulfo-benzyl glucosinolate > desulfo-4-methylthiobutyl glucosinolate > desulfo-6-methylthiohexyl glucosinolate > desulfo-3-methylthiopropyl glucosinolate > desulfo-indol-3-yl methyl glucosinolate > desulfo-singrin > desulfo-3-butenyl glucosinolate.

Reactions catalysed
indolylmethyl-desulfoglucosinolate + Phosphoadenosine phosphosulfate => Hydrogen Ion + Adenosine 3',5'-diphosphate + Glucobrassicin

Enzyme or complex: Cytosolic sulfotransferase 18 (SOT18, UniProt Q9C9C9)